C1b-C2b:*-*:C1b+C1c-C1b+C2c; C1c-C2c:*-*:C1a+C1b+C1b-C1a+C1b+C2b
KEGG reaction class RC00212 (atom-type changes at the reaction centre, the different atoms and the matched atoms)

[Substrate-product pairs]
* Geranylgeranyl diphosphate / Dihydrogeranylgeranyl diphosphate
* Zeatin / Dihydrozeatin
* trans-Zeatin riboside monophosphate / Dihydrozeatin riboside monophosphate
* trans-Zeatin riboside / Dihydrozeatin riboside
* Dihydrogeranylgeranyl diphosphate / Tetrahydrogeranylgeranyl diphosphate
* Menaquinone-9 / beta-Dihydromenaquinone-9

[Reactions]
* Dihydrozeatin + NADP+ <=> Zeatin + NADPH + H+ (R05702)
* trans-Zeatin riboside monophosphate <=> Dihydrozeatin riboside monophosphate (R08065)
* trans-Zeatin riboside <=> Dihydrozeatin riboside (R08067)
* Geranylgeranyl diphosphate + NADPH + H+ <=> Dihydrogeranylgeranyl diphosphate + NADP+ (R08754)
* Dihydrogeranylgeranyl diphosphate + NADPH + H+ <=> Tetrahydrogeranylgeranyl diphosphate + NADP+ (R08755)
* Menaquinone-9 + Reduced acceptor <=> beta-Dihydromenaquinone-9 + Acceptor (R11654)

[Pathways]
* Zeatin biosynthesis (rn00908)
* Biosynthesis of secondary metabolites (rn01110)

[Orthologs]
* geranylgeranyl diphosphate/geranylgeranyl-bacteriochlorophyllide a reductase [EC:1.3.1.83 1.3.1.111] (K10960)
